Pathway figure: Defense mechanisms in cultivated Solanum lycopersicum against the stem parasite
Paper: Parasitic Plant–Host Interactions: Molecular Mechanisms and Agricultural Resistance Strategies. Jiayang Shi, et al. Adv Sci (Weinh). 2026 Mar;13(16). PMC13042660, F5

Caption: Defense mechanisms in cultivated Solanum lycopersicum against the stem parasite. (a) The LRR‐containing receptor‐like protein CuRe1 of host plant detects a 11‐kDa glycine‐rich effector protein (GRP) or its bioactive peptide fragment Crip21, secreted by the parasite Cuscuta reflexa. In complex with the co‐receptor SlSOBIR1, CuRe1 activates downstream defense pathways, inducing hypersensitive‐like reactions marked by reactive oxygen species (ROS) bursts and ethylene biosynthesis. A pathogen‐associated molecular pattern from Cuscuta australis is detected by an unidentified receptor in tomato, activating jasmonic acid (JA) and salicylic acid (SA) biosynthesis. These phytohormones transcriptionally upregulate CuRe1, which coordinates dual defense strategies—both hypersensitive response (HR)‐mediated cell death and non‐HR systemic resistance—against C. australis parasitism. (b) The host‐derived receptor‐like protein CuRLR1 potentially senses macromolecular signals from Cuscuta campestris to activate downstream pathways that stimulate lignin deposition as a physical barrier. This defense mechanism exhibits hallmarks of Effector‐Triggered Immunity (ETI). Transcriptional activators SlMYB55 and LIF1 drive lignin biosynthesis, while SlWRKY16‐LIF1 regulatory modules may synergize with CuRe1‐mediated signaling to reinforce resistance
